Phosphoglycerate mutase (gene PGAM1, UniProt Q6FHU2, HMDBP09160, locus 10q25.3)

Organism: Homo sapiens
Type: enzyme
General function: Involved in catalytic activity
Domains: PGAM (PF00300)

Associated metabolites
2-Phosphoglyceric acid

Gene Ontology
Function: catalytic activity; isomerase activity; intramolecular transferase activity; intramolecular transferase activity, phosphotransferases
Process: metabolic process; small molecule metabolic process; alcohol metabolic process; monosaccharide metabolic process; hexose metabolic process; glucose metabolic process; glucose catabolic process; glycolysis

References
PMID 15489334, PMID 11181995